# Fibroblast growth factor receptor 1-A (gene FGFR1A, UniProt Q90Z00, HMDBP12141); also called FGFR-1-A, bFGF-R-1-A, Basic fibroblast growth factor receptor 1-A

Organism: Danio rerio
EC: 2.7.10.1
Specific function: Tyrosine-protein kinase that acts as cell-surface receptor for fibroblast growth factors and plays an essential role in the regulation of embryonic development, cell proliferation, differentiation and migration. Required for normal mesoderm patterning and normal skeletogenesis. Phosphorylates PLCG1, FRS2, GAB1 and SHB. Ligand binding leads to the activation of several signaling cascades. Activation of PLCG1 leads to the production of the cellular signaling molecules diacylglycerol and inositol-1,4,5-trisphosphate. Phosphorylation of FRS2 triggers recruitment of GRB2, GAB1, PIK3R1 and SOS1, and mediates activation of RAS, MAPK1/ERK2, MAPK3/ERK1 and the MAP kinase signaling pathway, as well as of the AKT1 signaling pathway. Promotes phosphorylation of SHC1, STAT1 and PTPN11/SHP2. In the nucleus, enhances RPS6KA1 and CREB1 activity and contributes to the regulation of transcription. FGFR1 signaling is down-regulated by ubiquitination, internalization and degradation (By similarity).
Domains: Pkinase_Tyr (PF07714), I-set (PF07679), FGFR3_TM (PF18123)

## Associated metabolites
Diacylglycerol

## Pathways
Adherens junction (map04520); Calcium signaling pathway (map04020); MAPK signaling pathway (map04010); Regulation of actin cytoskeleton (map04810)

## Gene Ontology
Biological process: positive regulation of MAP kinase activity; olfactory placode morphogenesis; olfactory nerve formation; dorsal/ventral pattern formation; cardiac muscle tissue development; peptidyl-tyrosine phosphorylation; transmembrane receptor protein tyrosine kinase signaling pathway; negative regulation of endodermal cell fate specification; fin regeneration; positive regulation of kinase activity; positive regulation of phospholipase C activity; anatomical structure homeostasis; liver development; response to ethanol; multicellular organismal development; positive regulation of cell proliferation; skin morphogenesis; posterior lateral line development; post-anal tail morphogenesis; fibroblast growth factor receptor signaling pathway; positive regulation of cell differentiation
Cellular component: cytosol; cytoplasmic vesicle; plasma membrane; nucleus; integral to plasma membrane; receptor complex
Molecular function: transmembrane receptor protein tyrosine kinase activity; fibroblast growth factor-activated receptor activity; fibroblast growth factor binding; heparin binding; ATP binding

## References
PMID 23594743, PMID 15221377, PMID 18296487, PMID 16488878